Chorismate synthase (gene AROC, UniProt Q8A602, HMDBP12935); also called CS, 5-enolpyruvylshikimate-3-phosphate phospholyase

Organism: Bacteroides thetaiotaomicron VPI-5482
EC: 4.2.3.5
Specific function: Catalyzes the anti-1,4-elimination of the C-3 phosphate and the C-6 proR hydrogen from 5-enolpyruvylshikimate-3-phosphate (EPSP) to yield chorismate, which is the branch point compound that serves as the starting substrate for the three terminal pathways of aromatic amino acid biosynthesis. This reaction introduces a second double bond into the aromatic ring system.
Domains: Chorismate_synt (PF01264)

Pathways:
Biosynthesis of amino acids (map01230); Biosynthesis of secondary metabolites (map01110); chorismate biosynthesis; Phenylalanine, tyrosine and tryptophan biosynthesis (map00400)

Associated metabolites:
D-Erythrose

Gene Ontology:
Biological process: cellular amino acid biosynthetic process; aromatic amino acid family biosynthetic process; chorismate biosynthetic process
Cellular component: cytosol
Molecular function: FMN binding; chorismate synthase activity

References:
PMID 12663928